Curated chemical-gene interactions, Comparative Toxicogenomics Database
Organism: Oryzias latipes

Effects on cell and tissue processes:
- [bisphenol A affects amino acid metabolic process] which results in decreased abundance of the compound, in Ovary (PMID 37581432)

Compound: Glutamic Acid (MeSH D018698)
